Possible Homo sapiens genes, matched automatically to the figure's text: IK, TAB1, SMAD3, SMAD4, SMAD2, NQO1

Caption: Nrf-2 and signaling pathways. In classical TLRs/NF-κB signal transduction, TLR activates the TAK1-TAB1 kinase complex, leading to the synergistic release of NF-κB dimers and IκB phosphorylation by the IKK complex. However, the activation of Nrf-2 can inhibit the phosphorylation of IκB in the typical NF-κB pathway, thereby reducing the nuclear accumulation of NF-κB dimers and inhibiting the expression of downstream immune response genes, such as IL-1, IL-6, TNF-α, iNOS, and COX-2. Activation of the TGF-β1/Smad pathway leads to a disturbance in the steady-state microenvironment, essential for promoting FMD and EMT processes. Activation of Nrf-2 specifically blocks these two processes and protects against pulmonary fibrosis.Abbreviations: TLR: Toll-like receptor; IκB: inhibitory kappa B; NQO1: NADH quinone oxidoreductase 1; HO-1: Heme oxygenase-1; IL: Interleukin; TNF: Tumor necrosis factor; iNOS: inducible nitric oxide synthase; COX-2: Cyclooxygenase-2; Ub: Ubiquitination; TGF: Transforming growth factor; EMT: Epithelial-mesenchymal transformation; FMD: fibroblast-myofibroblast differentiation
Paper: Nrf-2 as a novel target in radiation induced lung injury. Yuan-Yuan Chen, et al. Heliyon. 2024 Apr 30;10(8). PMC11043957, F2
Pathway figure: Nrf-2 and signaling pathways
